Flagellar protein FlhE (flhE, b1878, UniProt P76297)

Organism: Escherichia coli K-12 MG1655
General function: bacterial-type flagellum organization
Specific function: Not essential for flagellar formation and function.

Gene Ontology:
Function: bacterial-type flagellum; bacterial-type flagellum organization